Reaction: H+ + NADPH + Xylose <-> NADP+ + Xylitol (SABIO-RK)
MetaNetX Reaction: MNXR173194

Arabidopsis thaliana: With NAD(+) or NADP(+) as acceptor (EC 1.1.1), AKR4C9 (Q0PGJ6). Source: Characterization of two novel aldo-keto reductases from Arabidopsis: expression patterns, broad substrate specificity, and an open active-site structure suggest a role in toxicant metabolism following stress (PMID 19616008).
  - Xylose + H+ + NADPH => Xylitol + NADP+; rate law Michaelis-Menten; recombinant; pH 7, 25 °C; Km(Xylose) 0.000238 ± 2.4e-05 M, concentration(NADPH) 0.00015 M, kcat/Km(Xylose) 18.67 M^-1 s^-1, kcat 4.45 ± 0.8 s^-1